Pathway figure: Antioxidative role of vitamin D in muscle dysfunction
Paper: The “Sunshine Vitamin” and Its Antioxidant Benefits for Enhancing Muscle Function. Cristina Russo, et al. Nutrients. 2024 Jul;16(14). PMC11279438, F3
Candidate Homo sapiens genes, from OCR of the figure and alias matching: KEAP1, SIRT1, FOXO3, MFN2, MFN1, OPA1

Caption: Antioxidative role of vitamin D in muscle dysfunction. Blue arrow indicates activation; red arrow indicates inhibition. Vitamin D activates the VDR in satellite cells, enhancing their self-renewal, proliferation, and differentiation capabilities. Activation of the VDR also mitigates oxidative stress, promoting mitochondrial biogenesis and fusion while reducing oxidative damage and dysfunction. This process improves mitochondrial network structure through the regulation of MFN1/2, OPA1, and Drp1 expression. Vitamin D positively influences Sirt1 activity and enhances mitochondrial function. Supplementation with vitamin D activates Sirt1 and AMPK in skeletal muscle cells. Vitamin D further increases the expression of irisin precursors in muscle cells, contingent upon intact Sirt1 expression. Both AMPK and Sirt1 regulate PGC-1α activation and transcription, influencing irisin secretion in skeletal muscle cells. Vitamin D upregulates FOXO1 protein and suppresses atrogin-1 and MuRF1 expression. Additionally, VDS triggers VDR and induces the Nrf2-Keap1 antioxidant pathway. Abbreviations in alphabetical order: AMP—5′ AMP-activated protein kinase; 1,25(OH)2D3—calcitriol; Drp1—dynamin-related protein 1; IL-1β—interleukin-1 beta; MFN1/2—mitofusin; OPA—mitochondrial dynamin like GTPase; PGC-1α—peroxisome proliferator-activated receptor-gamma coactivator; PTH—parathyroid hormone; ROS—reactive oxygen species; SIRT-1—sirtuin-1; SOD—superoxide dis-mutase; TNFα—tumor receptor necrosis factor alpha; VDR—vitamin D receptor
